Caption: Activation of the Dlx5 gene triggers T-cell lymphoma. Expression of a constitutively activated form of Akt2 (MyrAkt2) in immature mouse thymocytes induces T-cell lymphoma via activation of Dlx5 gene expression, due to a recurrent chromosome rearrangement with Tcrb. Constitutive activation of the Akt pathway promotes survival in cells that undergo aberrant VDJ rearrangement and would otherwise undergo apoptosis, whereas the acquisition of T-cell-specific overexpression of Dlx5 gene provides a proliferative advantage that, together, result in lymphomagenesis.
Paper: DLX Genes: Roles in Development and Cancer. Yinfei Tan, et al. Cancers (Basel). 2021 Jun;13(12):3005. PMC8232755, F4
Pathway figure: DLX Genes: Roles in Development and Cancer
